Organism: Homo sapiens

Subunits
Estrogen receptor (ESR1, UniProt P03372). Nuclear hormone receptor. The steroid hormones and their receptors are involved in the regulation of eukaryotic gene expression and affect cellular proliferation and differentiation in target tissues. Can activate the transcriptional activity of TFF1
Histone acetyltransferase KAT2A (KAT2A, UniProt Q92830), EC 2.3.1.48. Functions as a histone acetyltransferase (HAT) to promote transcriptional activation. Acetylation of histones gives a specific tag for epigenetic transcription activation. Has significant histone acetyltransferase activity with core histones, but not with nucleosome core particles. In case of HIV-1 infection, it is recruited by the viral protein Tat. Regulates Tat's transactivating activity and may help inducing chromatin remodeling of proviral genes. Component of the ATAC complex, a complex with histone acetyltransferase activity on histones H3 and H4.
Mediator of RNA polymerase II transcription subunit 1 (MED1, UniProt Q15648). Component of the Mediator complex, a coactivator involved in the regulated transcription of nearly all RNA polymerase II-dependent genes. Mediator functions as a bridge to convey information from gene-specific regulatory proteins to the basal RNA polymerase II transcription machinery. Mediator is recruited to promoters by direct interactions with regulatory proteins and serves as a scaffold for the assembly of a functional preinitiation complex with RNA polymerase II and the general transcription factors.
Mediator of RNA polymerase II transcription subunit 12 (MED12, UniProt Q93074). Component of the Mediator complex, a coactivator involved in the regulated transcription of nearly all RNA polymerase II-dependent genes. Mediator functions as a bridge to convey information from gene-specific regulatory proteins to the basal RNA polymerase II transcription machinery. Mediator is recruited to promoters by direct interactions with regulatory proteins and serves as a scaffold for the assembly of a functional preinitiation complex with RNA polymerase II and the general transcription factors. This subunit may specifically regulate transcription of targets of the Wnt signaling pathway and SHH signaling pathway.
Mediator of RNA polymerase II transcription subunit 13 (MED13, UniProt Q9UHV7). Component of the Mediator complex, a coactivator involved in the regulated transcription of nearly all RNA polymerase II-dependent genes. Mediator functions as a bridge to convey information from gene-specific regulatory proteins to the basal RNA polymerase II transcription machinery. Mediator is recruited to promoters by direct interactions with regulatory proteins and serves as a scaffold for the assembly of a functional preinitiation complex with RNA polymerase II and the general transcription factors.
Mediator of RNA polymerase II transcription subunit 14 (MED14, UniProt O60244). Component of the Mediator complex, a coactivator involved in the regulated transcription of nearly all RNA polymerase II-dependent genes. Mediator functions as a bridge to convey information from gene-specific regulatory proteins to the basal RNA polymerase II transcription machinery. Mediator is recruited to promoters by direct interactions with regulatory proteins and serves as a scaffold for the assembly of a functional preinitiation complex with RNA polymerase II and the general transcription factors.
Mediator of RNA polymerase II transcription subunit 16 (MED16, UniProt Q9Y2X0). Component of the Mediator complex, a coactivator involved in the regulated transcription of nearly all RNA polymerase II-dependent genes. Mediator functions as a bridge to convey information from gene-specific regulatory proteins to the basal RNA polymerase II transcription machinery. Mediator is recruited to promoters by direct interactions with regulatory proteins and serves as a scaffold for the assembly of a functional preinitiation complex with RNA polymerase II and the general transcription factors.
Mediator of RNA polymerase II transcription subunit 17 (MED17, UniProt Q9NVC6). Component of the Mediator complex, a coactivator involved in the regulated transcription of nearly all RNA polymerase II-dependent genes. Mediator functions as a bridge to convey information from gene-specific regulatory proteins to the basal RNA polymerase II transcription machinery. Mediator is recruited to promoters by direct interactions with regulatory proteins and serves as a scaffold for the assembly of a functional preinitiation complex with RNA polymerase II and the general transcription factors.
Mediator of RNA polymerase II transcription subunit 23 (MED23, UniProt Q9ULK4). Required for transcriptional activation subsequent to the assembly of the preinitiation complex (By similarity). Component of the Mediator complex, a coactivator involved in the regulated transcription of nearly all RNA polymerase II-dependent genes. Mediator functions as a bridge to convey information from gene-specific regulatory proteins to the basal RNA polymerase II transcription machinery. Mediator is recruited to promoters by direct interactions with regulatory proteins and serves as a scaffold for the assembly of a functional preinitiation complex with RNA polymerase II and the general transcription factors. Required for transcriptional activation by adenovirus E1A protein. Required for ELK1-dependent transcriptional activation in response to activated Ras signaling.
Mediator of RNA polymerase II transcription subunit 24 (MED24, UniProt O75448). Component of the Mediator complex, a coactivator involved in the regulated transcription of nearly all RNA polymerase II-dependent genes. Mediator functions as a bridge to convey information from gene-specific regulatory proteins to the basal RNA polymerase II transcription machinery. Mediator is recruited to promoters by direct interactions with regulatory proteins and serves as a scaffold for the assembly of a functional preinitiation complex with RNA polymerase II and the general transcription factors.
Transformation/transcription domain-associated protein (TRRAP, UniProt Q9Y4A5). Adapter protein, which is found in various multiprotein chromatin complexes with histone acetyltransferase activity (HAT), which gives a specific tag for epigenetic transcription activation. Component of the NuA4 histone acetyltransferase complex which is responsible for acetylation of nucleosomal histones H4 and H2A. Plays a central role in MYC transcription activation, and also participates in cell transformation by MYC. Required for p53/TP53-, E2F1- and E2F4-mediated transcription activation. Also involved in transcription activation mediated by the adenovirus E1A, a viral oncoprotein that deregulates transcription of key genes. Probably acts by linking transcription factors such as E1A, MYC or E2F1 to HAT complexes such as STAGA thereby allowing transcription activation. Probably not required in the steps following histone acetylation in processes of transcription activation. May be required for the mitotic checkpoint and normal cell cycle progression. Component of a SWR1-like complex that specifically mediates the removal of histone H2A.Z/H2AFZ from the nucleosome.

Enzyme or complex: TFTC-type histone acetyl transferase complex